A glycan

[Properties]
Mass: 2015.9
Composition: (GalNAc)2 (GlcNAc)4 (LFuc)2 (Man)3

[Classification]
Glycan epitopes [br08111.html]

The glycan described above: (GalNAc)2 (GlcNAc)4 (LFuc)2 (Man)3
KEGG glycan G02768

[Cross-references]
CCSD
GlyTouCan: G68651MF
JCGGDB: JCGG-STR009726
